Nucleolar GTP-binding protein 1 (gene GTPBP4, UniProt Q9BZE4, HMDBP08490, locus 10p15-p14); also called Chronic renal failure gene protein, GTP-binding protein NGB

Organism: Homo sapiens
Location: Nucleus; nucleolus
General function: Involved in GTP binding
Specific function: Involved in the biogenesis of the 60S ribosomal subunit
Domains: NOG1 (PF06858), NOGCT (PF08155)

Associated metabolites:
Guanosine triphosphate

Gene Ontology:
Function: gtp binding; guanyl ribonucleotide binding; guanyl nucleotide binding; purine nucleotide binding; nucleotide binding; binding

References:
PMID 14702039, PMID 15489334, PMID 19608861, PMID 18669648, PMID 19690332, PMID 18691976, PMID 19369195, PMID 17081983, PMID 15164054, PMID 19007248, PMID 12429849, PMID 11316846